Causal activity model. Organism: Rattus norvegicus.

1. acetylcholine-gated monoatomic cation-selective channel activity, enabled by acetylcholine-gated channel complex (made of Chrna6, Chrnb2) [PMID 21325521]
   occurs in: presynaptic membrane (part of GABA-ergic synapse) [PMID 21325521]
   output: calcium(2+) (located in cytoplasm) [PMID 21325521]
   part of: acetylcholine receptor signaling pathway (part of regulation of dopamine secretion) [PMID 21325521]
   small-molecule activator (+): acetylcholine

2. calcium(2+)
   input: acetylcholine-gated monoatomic cation-selective channel activity
   located in: extracellular region

Gene products: Chrna6, Chrnb2

Model: CHRNA6:CHRNB2 nAChR activity GABAergic synaptic transmission, GABAergic. (Rat)